Text mining of the figure suggests these Homo sapiens genes: GAL, ST3GAL5, B3GNT5, A4GALT, B4GALT6, B4GALNT4, B3GALT4

Caption: Biosynthetic pathway of GSL and the CIRES procedure. A, biosynthetic pathway for GSLs. Biosynthetic pathways for GSLs comprising various series are illustrated. Arrows indicate specific glycosyltransferase reactions for biosynthesis. Biosynthetic pathways of globo-series (top), lacto series (middle), and ganglio series (bottom) incorporating GSL branching at the glycosyltransferase reaction for GM3Syn/ST3GAL5 (depicted as 3), Lc3Syn/B3GNT5 (6), and CD77Syn/A4GALT (7), respectively. The biosynthesis of these three series of glycans share the same substrate, LacCer. The names of the GSLs that terminate with the indicated sugars are shown below. GM1 and CD77 are epitopes for the B subunit of the cholera toxin and shiga toxin, respectively. B, the general concept of CIRES is illustrated. The main methodology and factors involved in CIRES were previously reported (). Briefly, the glycan expression profile was statistically tested against the expression profiles of glycan-related genes that were obtained by cross-sample comparison of cDNA microarray experiments. The presence of glycan-related genes, which exhibit similar (positively correlated) or dissimilar (negatively correlated) profiles to glycan expression, are listed as candidate(s) responsible genes. Genes exhibiting statistical significance by the Pearson correlation index analyses were then experimentally tested for their ability to change the expression of glycans on the cell surface via gene-transfer experiments.
Paper: Quantitative Transcriptomic Profiling of Branching in a Glycosphingolipid Biosynthetic Pathway. Hiromu Takematsu, et al. J Biol Chem. 2011 Aug 5;286(31):27214-27224. PMC3149315, F1
Pathway figure: Biosynthetic pathway of GSL and the CIRES procedure
